Pathway figure: PRRs signaling pathway
Paper: Pattern recognition receptors and inflammasome: Now and beyond. SuHyeon Oh, et al. Mol Cells. 2025 Aug;48(8). PMC12270683, F1
Text mining of the figure suggests these Homo sapiens genes: LTA, HMGB1, MYD88, NOD1, NOD2, NLRP3, NLRP6, NLRC4, GSDMD, TRAF6, IRF3, AIM2, IFI16, SYK, MAVS

Caption: PRRs signaling pathway. PRRs are divided into 5 families: TLRs, NLRs, RLRs, CLRs, and ALRs. (A) TLRs can be located on plasma membrane or endosomal membrane, and recognize PAMPs (lipoprotein, LPS) and DAMPs (HMGB1, HSPs, and dsDNA), respectively. After recognition, they activate MyD88-dependent or MyD88-independent signaling pathway, resulting in the expression of proinflammatory genes and type I IFNs. (B) NLRs can recognize various DAMPs and PAMPs, such as LPS, ATP, and LTA, and lead to activation of proinflammatory genes. NLRs can form a protein complex, inflammasome. After the ligand recognition, they recruit the adapter protein, ASC, to form inflammasome and mediate the maturation of pore-forming protein, GSDMD, and proinflammatory cytokine, IL-1β. (C) RLRs can sense endogenous RNA and interact with MAVS, leading to activation of type I IFNs via IRF3-NF-κB axis. (D) Representative CLRs are Dectin-1 and Dectin-2. They recognize PAMPs, such as β-glucan and α-mannan. Dectin-1 has ITAM that induces Syk-mediated NF-κB activation. (E) ALRs can sense dsDNA and lead to inflammasome activation. GSDMD, gasdermin D; HMGB1, high-mobility group box 1; HSPs, heat shock proteins; LTA, lipoteichoic acid; MAPK, mitogen-activated protein kinase; PPP-ssRNA, triphosphate single-stranded RNA; Syk, spleen tyrosine kinase; TRIF, TIR domain–containing adapter-inducing IFN-β. Created with Biorender.com
